# Low-affinity inorganic phosphate transporter 1 (pitA, b3493, UniProt P0AFJ7)

Organism: Escherichia coli K-12 MG1655
Location: Cell inner membrane; Multi-pass membrane protein
General function: Involved in inorganic phosphate transmembrane transporter activity
Specific function: Low-affinity inorganic phosphate transport. Can also transport arsenate

## Metabolites
Arsenate; Hydrogen ion; Inorganic phosphate; Phosphate

## Gene Ontology
Component: cell part; membrane
Function: anion transmembrane transporter activity; inorganic anion transmembrane transporter activity; inorganic phosphate transmembrane transporter activity; ion transmembrane transporter activity; phosphate transmembrane transporter activity; substrate-specific transmembrane transporter activity; transmembrane transporter activity; transporter activity
Process: anion transport; establishment of localization; inorganic anion transport; ion transport; phosphate transport; transport

## References
PMID 9278503, PMID 15919996, PMID 16738553, PMID 8041620